Kinetic measurements of one enzymatic reaction
Lotus japonicus: isoleucine N-monooxygenase (EC 1.14.14.39), CYP79D4 (Q6J540). Source: Biosynthesis of the nitrile glucosides rhodiocyanoside A and D and the cyanogenic glucosides lotaustralin and linamarin in Lotus japonicus (PMID 15122013).
  - forward direction; tissue seed
Lotus japonicus: isoleucine N-monooxygenase (EC 1.14.14.39), CYP79D3 (Q6J541). Source: Biosynthesis of the nitrile glucosides rhodiocyanoside A and D and the cyanogenic glucosides lotaustralin and linamarin in Lotus japonicus (PMID 15122013).
  - forward direction; tissue seed
Manihot esculenta: valine N-monooxygenase (EC 1.14.14.38), CYP79D1 (Q9M7B8). Source: Cytochromes P-450 from cassava (Manihot esculenta Crantz) catalyzing the first steps in the biosynthesis of the cyanogenic glucosides linamarin and lotaustralin. Cloning, functional expression in Pichia pastoris, and substrate specificity of the isolated recombinant enzymes (PMID 10636899).
  - forward direction; rate law Michaelis-Menten; recombinant; pH 7.9, 30 °C; concentration(NADPH) 0.001 M, concentration(L-Isoleucine) 0 to 0.006 M, Km(L-Isoleucine) 0.0013 to 0.0017 M, kcat 0.03833 to 0.1067 s^-1, concentration(unknown compound) 8e-08 M

Reaction: 2 H+ + L-Isoleucine + 2 NADPH + 2 O2 <-> 3 H2O + 2 NADP+ + CO2 + N-Hydroxy-L-isoleucine (SABIO-RK)
MetaNetX Reaction: MNXR131954